Pathway figure: Modular Nature of Dendritic Cell Responses to Commensal and Pathogenic Fungi
Paper: The Modular Nature of Dendritic Cell Responses to Commensal and Pathogenic Fungi. Lisa Rizzetto, et al. PLoS One. 2012;7(8):e42430. PMC3411757, Figure 1
Possible Homo sapiens genes, matched automatically to the figure's text: SYK, RAF1, RELB, PLCG2, CARD9, BCL10, IL16, CCL17, CCL20, MT-CO2, LYN, RHO, SRC, STAT1, TLR3, RNASEL, RNASE1, OAS1, CIITA, CD80, CD83, ISG15

Caption: Following DC-ATLAS pathway structure, receptor/sensing modules, transduction modules and the outcome modules were represented for (A) Dectin-1 signaling and (B) DC-SIGN signaling. For the outcome modules the cytokines measured within the manuscript are indicated (bold). These graphs present both the vertical and horizontal resolution of DC-TLAS pathways. For the complete BCML pathways, please see and . Note: the TLP1-mediated signalosome upon DC-SIGN engagement recently described has not been drawn to simplify view of the modules.
